Organism: Bifidobacterium adolescentis ATCC 15703
Source: RegPrecise 3
Regulator type: RNA regulatory element
Size: 7 genes in 2 operons
Method: comparative genomics reconstruction; positions are relative to the first gene's start codon

Regulated operons:
- ykoE-ykoD-ykoC. Element: CAGGCGCAGACACGG... at -135 (score 55.8). Genes: ykoE (BAD_0950): Substrate-specific component YkoE of thiamin-regulated ECF transporter for HydroxyMethylPyrimidine; ykoD (BAD_0949): Duplicated ATPase component YkoD of energizing module of thiamin-regulated ECF transporter for HydroxyMethylPyrimidine; ykoC (BAD_0948): Transmembrane component YkoC of energizing module of thiamin-regulated ECF transporter for HydroxyMethylPyrimidine.
- thiM-thiE-thiD-COG0011. Element: TAAACATGCGGGGGT... at -103 (score 59.8). Genes: thiM (BAD_1144): Hydroxyethylthiazole kinase (EC 2.7.1.50); thiE (BAD_1145): Thiamin-phosphate pyrophosphorylase (EC 2.5.1.3); thiD (BAD_1146): Phosphomethylpyrimidine kinase (EC 2.7.4.7); COG0011 (BAD_1147): Thiamin/hydroxymethyl pyrimidine-binding protein-like, putative.

Regulon: TPP regulon
Biological process: Thiamine biosynthesis
Effector: Thiamine pyrophosphate
Regulator family: RF00059
Regulog: TPP - Bifidobacteriaceae
